viridicatumtoxin biosynthetic gene cluster (FunBGCs FBGC00069)

Organism: Penicillium aethiopicum IBT 5753
Core enzymes: NR-PKS, PT (DMATS), PPPS

Genes, in cluster order
- vrtR2 (ADI24939.1): transcription factor VrtR2
- vrtL (ADI24938.1): major facilitator superfamily transporter VrtL
- vrtK (ADI24937.1): cytochrome P450 monooxygenase VrtK
- vrtJ (ADI24936.1): aldolase VrtJ
- vrtI (ADI24935.1): 2OG-Fe(II)-dependent dioxygenase VrtI
- vrtA (ADI24926.1): polyketide synthase VrtA
- vrtB (ADI24927.1): CoA ligase VrtB
- vrtC (ADI24928.1): DMATS-type prenyltransferase VrtC
- vrtD (ADI24929.1): geranyl pyrophosphate synthase VrtD
- vrtE (ADI24930.1): cytochrome P450 monooxygenase VrtE
- vrtF (ADI24931.1): methyltransferase VrtF
- vrtG (ADI24932.1): Claisen cyclase VrtG
- vrtH (ADI24934.1): FAD-dependent monooxygenase VrtH
- vrtR1 (ADI24933.1): transcription factor VrtR1

References: PMID 20534346, doi:10.1016/j.chembiol.2010.03.015